Mouse Iron Distribution - Rich and Deficient iron diets (tracer) (BioModels BIOMD0000000734)

Organism: Mus musculus
Publication: PMID 20704761, PMID 28521769
Annotated as: GO:0055072

Mouse Iron Distribution Dynamics
Dynamic model of iron distribution in mice. This model attempts to fit the radioiron tracer data from Lopes et al. 2010 for mice fed iron deficient and rich diets by adjusting the rate of iron intake (vDiet) and the hepcidin synthesis rate (vhepcidin) independently for each experiment. All other parameters are those that provide the best fit for the adequate diet.
This model includes the radioiron tracer species.
Differences in parameter values between deficient, rich, and adequate diets:
Diet
vDiet
vhepcidin
Adequate
0.00377422 1.7393e-08
Deficient
0 8.54927e-09
Rich
0.00415624 2.30942e-08

Compartments: Duodenum (size 3.84615e-05) BTO:0000365; RBC (size 0.00079) BTO:0000424; Spleen (size 6.73077e-05) BTO:0001281; Liver (size 0.0011619) BTO:0000759; Plasma (size 0.0013) BTO:0000131; RestOfBody (size 0.0196948); BoneMarrow (size 0.000214286) BTO:0000141

Species
- FeDuo* [Duodenum]: symbol FeDuo; initial 0; CHEBI:24875
- FeDuo [Duodenum]: symbol FeDuo_0; initial 0.0117591; CHEBI:24875
- FeRBC* [RBC]: symbol FeRBC; initial 0; CHEBI:24875
- FeRBC [RBC]: symbol FeRBC_0; initial 0.03798; CHEBI:24875
- FeSpleen* [Spleen]: symbol FeSpleen; initial 0; CHEBI:24875
- FeSpleen [Spleen]: symbol FeSpleen_0; initial 0.0039424; CHEBI:24875
- FeLiver* [Liver]: symbol FeLiver; initial 0; CHEBI:24875
- FeLiver [Liver]: symbol FeLiver_0; initial 0.00200011; CHEBI:24875
- Fe2Tf* [Plasma]: symbol Fe2Tf; initial 0; UniProt Q921I1 Tf; CHEBI:29034
- NTBI* [Plasma]: symbol NTBI; initial 0; CHEBI:24875
- Tf [Plasma]: initial 1.58218e-05; UniProt Q921I1 Tf
- Fe1Tf* [Plasma]: symbol Fe1Tf; initial 0; CHEBI:29034; UniProt Q921I1 Tf
- Hepcidin [Plasma]: initial 2.30017e-08; UniProt Q9EQ21 Hamp
- Fe2Tf [Plasma]: symbol Fe2Tf_0; initial 1.35248e-05; CHEBI:29034; UniProt Q921I1 Tf
- Fe1Tf [Plasma]: symbol Fe1Tf_0; initial 9.35335e-06; UniProt Q921I1 Tf; CHEBI:29034
- NTBI [Plasma]: symbol NTBI_0; initial 3.33112e-08; CHEBI:24875
- Fe2Tf** [Plasma]: symbol Fe2Tf_; initial 0; UniProt Q921I1 Tf; CHEBI:29034
- FeRest* [RestOfBody]: symbol FeRest; initial 0; CHEBI:24875
- FeOutside* [RestOfBody]: symbol FeOutside; initial 0; CHEBI:24875
- FeRest [RestOfBody]: symbol FeRest_0; initial 0.000286842; CHEBI:24875
- FeOutside [RestOfBody]: symbol FeOutside_0; initial 0; fixed; CHEBI:24875
- FeBM [BoneMarrow]: initial 0.00303784; CHEBI:24875
- FeBM* [BoneMarrow]: symbol FeBM_0; initial 0; CHEBI:24875

Reactions
1. Duo_NTBI*: FeDuo* [Duodenum] => NTBI* [Plasma]
   modifiers: FeDuo [Duodenum] (lowers the rate), Hepcidin [Plasma] (lowers the rate)
   rate = mixed_competitive_and_noncompetitive_inhibition(VDuoNTBI, Duodenum, FeDuo, Km, FeDuo_0, Hepcidin, Ki)
   GO:0006826
2. Fe2Tf_BM**: Fe2Tf** [Plasma] => 2 FeBM* [BoneMarrow] + Tf [Plasma]
   rate = mass_action__dif_compartments__explicit_volume___1(kInBM, Plasma, Fe2Tf_)
   GO:0006826
3. RBC_Spleen*: FeRBC* [RBC] => FeSpleen* [Spleen]
   rate = mass_action__dif_compartments__explicit_volume___1(vRBCSpleen, RBC, FeRBC)
   GO:0006826
4. Spleen_NTBI*: FeSpleen* [Spleen] => NTBI* [Plasma]
   modifiers: FeSpleen [Spleen] (lowers the rate), Hepcidin [Plasma] (lowers the rate)
   rate = mixed_competitive_and_noncompetitive_inhibition(VSpleenNTBI, Spleen, FeSpleen, Km, FeSpleen_0, Hepcidin, Ki)
   GO:0006826
5. Liver_NTBI*: FeLiver* [Liver] => NTBI* [Plasma]
   modifiers: FeLiver [Liver] (lowers the rate), Hepcidin [Plasma] (lowers the rate)
   rate = mixed_competitive_and_noncompetitive_inhibition(VLiverNTBI, Liver, FeLiver, Km, FeLiver_0, Hepcidin, Ki)
   GO:0006826
6. NTBI_Fe1Tf*: NTBI* [Plasma] + Tf [Plasma] => Fe1Tf* [Plasma]
   rate = Plasma * kNTBI_Fe1Tf * NTBI * Tf
   GO:0005488
7. DuoLoss*: FeDuo* [Duodenum] => FeOutside* [RestOfBody]
   rate = mass_action__dif_compartments__explicit_volume___1(kDuoLoss, Duodenum, FeDuo)
   NCIT:C25559
8. Fe2Tf_Liver**: Fe2Tf** [Plasma] => 2 FeLiver* [Liver] + Tf [Plasma]
   rate = mass_action__dif_compartments__explicit_volume___1(kInLiver, Plasma, Fe2Tf_)
   GO:0006826
9. Fe2Tf_Rest**: Fe2Tf** [Plasma] => 2 FeRest* [RestOfBody] + Tf [Plasma]
   rate = mass_action__dif_compartments__explicit_volume___1(kInRest, Plasma, Fe2Tf_)
   GO:0006826
10. RestLoss*: FeRest* [RestOfBody] => FeOutside* [RestOfBody]
   rate = RestOfBody * kRestLoss * FeRest
   NCIT:C25559
11. Fe2Tf_Duo**: Fe2Tf** [Plasma] => 2 FeDuo* [Duodenum] + Tf [Plasma]
   rate = mass_action__dif_compartments__explicit_volume___1(kInDuo, Plasma, Fe2Tf_)
   GO:0006826
12. Rest_NTBI*: FeRest* [RestOfBody] => NTBI* [Plasma]
   modifiers: FeRest [RestOfBody] (lowers the rate), Hepcidin [Plasma] (lowers the rate)
   rate = mixed_competitive_and_noncompetitive_inhibition(VRestNTBI, RestOfBody, FeRest, Km, FeRest_0, Hepcidin, Ki)
   GO:0006826
13. Fe1Tf*_Fe2Tf**: Fe1Tf* [Plasma] + NTBI* [Plasma] => Fe2Tf** [Plasma]
   rate = Plasma * kFe1Tf_Fe2Tf * Fe1Tf * NTBI
   GO:0005488
14. Fe1Tf_Liver*: Fe1Tf* [Plasma] => FeLiver* [Liver] + Tf [Plasma]
   rate = mass_action__dif_compartments__explicit_volume___1(kInLiver, Plasma, Fe1Tf)
   GO:0006826
15. Fe1Tf_BM*: Fe1Tf* [Plasma] => FeBM* [BoneMarrow] + Tf [Plasma]
   rate = mass_action__dif_compartments__explicit_volume___1(kInBM, Plasma, Fe1Tf)
   GO:0006826
16. Fe1Tf_Rest*: Fe1Tf* [Plasma] => FeRest* [RestOfBody] + Tf [Plasma]
   rate = mass_action__dif_compartments__explicit_volume___1(kInRest, Plasma, Fe1Tf)
   GO:0006826
17. Fe1Tf_Duo*: Fe1Tf* [Plasma] => FeDuo* [Duodenum] + Tf [Plasma]
   rate = mass_action__dif_compartments__explicit_volume___1(kInDuo, Plasma, Fe1Tf)
   GO:0006826
18. Diet: (nothing) => FeDuo [Duodenum]
   rate = Duodenum * Constant_flux__irreversible(vDiet)
   NCIT:C15222
19. HepcidinSynthesis: (nothing) => Hepcidin [Plasma]
   rate = Plasma * Constant_flux__irreversible(v)
   with v = 1.7393e-08
   NCIT:C61408
20. HepcidinDecay: Hepcidin [Plasma] => (nothing)
   rate = Plasma * k1 * Hepcidin
   with k1 = 0.75616
   NCIT:C75947
21. Duo_NTBI: FeDuo [Duodenum] => NTBI [Plasma]
   modifiers: FeDuo* [Duodenum] (lowers the rate), Hepcidin [Plasma] (lowers the rate)
   rate = mixed_competitive_and_noncompetitive_inhibition(VDuoNTBI, Duodenum, FeDuo_0, Km, FeDuo, Hepcidin, Ki)
   GO:0006826
22. Fe2Tf_BM: Fe2Tf [Plasma] => 2 FeBM [BoneMarrow] + Tf [Plasma]
   rate = mass_action__dif_compartments__explicit_volume___1(kInBM, Plasma, Fe2Tf_0)
   GO:0006826
23. RBC_Spleen: FeRBC [RBC] => FeSpleen [Spleen]
   rate = mass_action__dif_compartments__explicit_volume___1(vRBCSpleen, RBC, FeRBC_0)
   GO:0006826
24. Spleen_NTBI: FeSpleen [Spleen] => NTBI [Plasma]
   modifiers: FeSpleen* [Spleen] (lowers the rate), Hepcidin [Plasma] (lowers the rate)
   rate = mixed_competitive_and_noncompetitive_inhibition(VSpleenNTBI, Spleen, FeSpleen_0, Km, FeSpleen, Hepcidin, Ki)
   GO:0006826
25. Liver_NTBI: FeLiver [Liver] => NTBI [Plasma]
   modifiers: FeLiver* [Liver] (lowers the rate), Hepcidin [Plasma] (lowers the rate)
   rate = mixed_competitive_and_noncompetitive_inhibition(VLiverNTBI, Liver, FeLiver_0, Km, FeLiver, Hepcidin, Ki)
   GO:0006826
26. NTBI_Fe1Tf: NTBI [Plasma] + Tf [Plasma] => Fe1Tf [Plasma]
   rate = Plasma * kNTBI_Fe1Tf * NTBI_0 * Tf
   GO:0005488
27. DuoLoss: FeDuo [Duodenum] => FeOutside [RestOfBody]
   rate = mass_action__dif_compartments__explicit_volume___1(kDuoLoss, Duodenum, FeDuo_0)
   NCIT:C25559
28. Fe2Tf_Liver: Fe2Tf [Plasma] => 2 FeLiver [Liver] + Tf [Plasma]
   rate = mass_action__dif_compartments__explicit_volume___1(kInLiver, Plasma, Fe2Tf_0)
   GO:0006826
29. Fe2Tf_Rest: Fe2Tf [Plasma] => 2 FeRest [RestOfBody] + Tf [Plasma]
   rate = mass_action__dif_compartments__explicit_volume___1(kInRest, Plasma, Fe2Tf_0)
   GO:0006826
30. RestLoss: FeRest [RestOfBody] => FeOutside [RestOfBody]
   rate = RestOfBody * kRestLoss * FeRest_0
   NCIT:C25559
31. Fe2Tf_Duo: Fe2Tf [Plasma] => 2 FeDuo [Duodenum] + Tf [Plasma]
   rate = mass_action__dif_compartments__explicit_volume___1(kInDuo, Plasma, Fe2Tf_0)
   GO:0006826
32. Rest_NTBI: FeRest [RestOfBody] => NTBI [Plasma]
   modifiers: FeRest* [RestOfBody] (lowers the rate), Hepcidin [Plasma] (lowers the rate)
   rate = mixed_competitive_and_noncompetitive_inhibition(VRestNTBI, RestOfBody, FeRest_0, Km, FeRest, Hepcidin, Ki)
   GO:0006826
33. Fe1Tf_Fe2Tf: Fe1Tf [Plasma] + NTBI [Plasma] => Fe2Tf [Plasma]
   rate = Plasma * kFe1Tf_Fe2Tf * Fe1Tf_0 * NTBI_0
   GO:0005488
34. Fe1Tf_Liver: Fe1Tf [Plasma] => FeLiver [Liver] + Tf [Plasma]
   rate = mass_action__dif_compartments__explicit_volume___1(kInLiver, Plasma, Fe1Tf_0)
   GO:0006826
35. Fe1Tf_BM: Fe1Tf [Plasma] => FeBM [BoneMarrow] + Tf [Plasma]
   rate = mass_action__dif_compartments__explicit_volume___1(kInBM, Plasma, Fe1Tf_0)
   GO:0006826
36. Fe1Tf_Rest: Fe1Tf [Plasma] => FeRest [RestOfBody] + Tf [Plasma]
   rate = mass_action__dif_compartments__explicit_volume___1(kInRest, Plasma, Fe1Tf_0)
   GO:0006826
37. Fe1Tf_Duo: Fe1Tf [Plasma] => FeDuo [Duodenum] + Tf [Plasma]
   rate = mass_action__dif_compartments__explicit_volume___1(kInDuo, Plasma, Fe1Tf_0)
   GO:0006826
38. Fe1Tf_Fe2Tf*: Fe1Tf [Plasma] + NTBI* [Plasma] => Fe2Tf* [Plasma]
   rate = Plasma * kFe1Tf_Fe2Tf * Fe1Tf_0 * NTBI
   GO:0005488
39. Fe1Tf*_Fe2Tf*: Fe1Tf* [Plasma] + NTBI [Plasma] => Fe2Tf* [Plasma]
   rate = Plasma * kFe1Tf_Fe2Tf * Fe1Tf * NTBI_0
   GO:0005488
40. Fe2Tf_Duo*: Fe2Tf* [Plasma] => FeDuo* [Duodenum] + FeDuo [Duodenum] + Tf [Plasma]
   rate = mass_action__dif_compartments__explicit_volume___1(kInDuo, Plasma, Fe2Tf)
   GO:0006826
41. Fe2Tf_Liver*: Fe2Tf* [Plasma] => FeLiver* [Liver] + FeLiver [Liver] + Tf [Plasma]
   rate = mass_action__dif_compartments__explicit_volume___1(kInLiver, Plasma, Fe2Tf)
   GO:0006826
42. Fe2Tf_BM*: Fe2Tf* [Plasma] => FeBM* [BoneMarrow] + FeBM [BoneMarrow] + Tf [Plasma]
   rate = mass_action__dif_compartments__explicit_volume___1(kInBM, Plasma, Fe2Tf)
   GO:0006826
43. Fe2Tf_Rest*: Fe2Tf* [Plasma] => FeRest* [RestOfBody] + FeRest [RestOfBody] + Tf [Plasma]
   rate = mass_action__dif_compartments__explicit_volume___1(kInRest, Plasma, Fe2Tf)
   GO:0006826
44. BM_RBC: FeBM [BoneMarrow] => FeRBC [RBC]
   rate = mass_action__dif_compartments__explicit_volume___1(kInRBC, BoneMarrow, FeBM)
   GO:0006826
45. BM_RBC*: FeBM* [BoneMarrow] => FeRBC* [RBC]
   rate = mass_action__dif_compartments__explicit_volume___1(kInRBC, BoneMarrow, FeBM_0)
   GO:0006826
46. BM_Spleen: FeBM [BoneMarrow] => FeSpleen [Spleen]
   rate = mass_action__dif_compartments__explicit_volume___1(kBMSpleen, BoneMarrow, FeBM)
   GO:0006826
47. BM_Spleen*: FeBM* [BoneMarrow] => FeSpleen* [Spleen]
   rate = mass_action__dif_compartments__explicit_volume___1(kBMSpleen, BoneMarrow, FeBM_0)
   GO:0006826

Rules and equations
- PSpleen = 100 * FeSpleen * quantity_to_number_factor * Spleen / Injected
- PRBC = 100 * FeRBC * quantity_to_number_factor * RBC / Injected
- Total_Fe___in_body = FeDuo * quantity_to_number_factor * Duodenum + FeLiver * quantity_to_number_factor * Liver + FeSpleen * quantity_to_number_factor * Spleen + FeRBC * quantity_to_number_factor * RBC + FeRest * quantity_to_number_factor * RestOfBody + Fe2Tf * quantity_to_number_factor * Plasma + NTBI * quantity_to_number_factor * Plasma + 2 * Fe2Tf_ * quantity_to_number_factor * Plasma + Fe1Tf * quantity_to_number_factor * Plasma + FeBM_0 * quantity_to_number_factor * BoneMarrow
- FePlasma = Fe2Tf * quantity_to_number_factor * Plasma + NTBI * quantity_to_number_factor * Plasma + Fe1Tf * quantity_to_number_factor * Plasma + 2 * Fe2Tf_ * quantity_to_number_factor * Plasma
- PLiver = 100 * FeLiver * quantity_to_number_factor * Liver / Injected
- PDuo = 100 * FeDuo * quantity_to_number_factor * Duodenum / Injected
- FePlasma_conc_ = FePlasma / (Plasma * Avogadro)
- TfSaturation = 100 * (2 * Fe2Tf * quantity_to_number_factor * Plasma + 2 * Fe2Tf_0 * quantity_to_number_factor * Plasma + Fe1Tf * quantity_to_number_factor * Plasma + Fe1Tf_0 * quantity_to_number_factor * Plasma + 2 * Fe2Tf_ * quantity_to_number_factor * Plasma) / (2 * (Fe2Tf * quantity_to_number_factor * Plasma + Fe1Tf * quantity_to_number_factor * Plasma + Tf * quantity_to_number_factor * Plasma + Fe2Tf_ * quantity_to_number_factor * Plasma + Fe2Tf_0 * quantity_to_number_factor * Plasma + Fe1Tf_0 * quantity_to_number_factor * Plasma))
- POutside = 100 * FeOutside * quantity_to_number_factor * RestOfBody / Injected
- PRest = 100 * FeRest * quantity_to_number_factor * RestOfBody / Injected
- PPlasma = 100 * (NTBI * quantity_to_number_factor * Plasma + 2 * Fe2Tf_ * quantity_to_number_factor * Plasma + Fe2Tf * quantity_to_number_factor * Plasma + Fe1Tf * quantity_to_number_factor * Plasma) / Injected
- Total_Fe_concentration = (FeDuo_0 * quantity_to_number_factor * Duodenum + FeLiver_0 * quantity_to_number_factor * Liver + FeSpleen_0 * quantity_to_number_factor * Spleen + FeRBC_0 * quantity_to_number_factor * RBC + FeRest_0 * quantity_to_number_factor * RestOfBody + 2 * Fe2Tf_0 * quantity_to_number_factor * Plasma + Fe2Tf * quantity_to_number_factor * Plasma + Fe1Tf_0 * quantity_to_number_factor * Plasma + NTBI_0 * quantity_to_number_factor * Plasma + FeBM * quantity_to_number_factor * BoneMarrow) / (Avogadro * (Duodenum + Liver + Plasma + RBC + RestOfBody + Spleen))
- Total_Fe = FeDuo_0 * quantity_to_number_factor * Duodenum + FeLiver_0 * quantity_to_number_factor * Liver + FeSpleen_0 * quantity_to_number_factor * Spleen + FeRBC_0 * quantity_to_number_factor * RBC + FeRest_0 * quantity_to_number_factor * RestOfBody + 2 * Fe2Tf_0 * quantity_to_number_factor * Plasma + Fe2Tf * quantity_to_number_factor * Plasma + Fe1Tf_0 * quantity_to_number_factor * Plasma + NTBI_0 * quantity_to_number_factor * Plasma + FeBM * quantity_to_number_factor * BoneMarrow
- FePlasma_0 = 2 * Fe2Tf_0 * quantity_to_number_factor * Plasma + Fe2Tf * quantity_to_number_factor * Plasma + Fe1Tf_0 * quantity_to_number_factor * Plasma + NTBI_0 * quantity_to_number_factor * Plasma
- FePlasma_conc = FePlasma_0 / (Plasma * Avogadro)
- PBM = 100 * FeBM_0 * quantity_to_number_factor * BoneMarrow / Injected
- Total_Fe__g = Total_Fe * 55.845 / Avogadro
- Total_Tf = Tf * quantity_to_number_factor * Plasma + Fe1Tf * quantity_to_number_factor * Plasma + Fe1Tf_0 * quantity_to_number_factor * Plasma + Fe2Tf_ * quantity_to_number_factor * Plasma + Fe2Tf * quantity_to_number_factor * Plasma + Fe2Tf_0 * quantity_to_number_factor * Plasma
- Total_Tf_conc = Total_Tf / (Avogadro * Plasma)
- Total_Tf_mg_ml = Total_Tf_conc * 80

Functions
- Constant_flux__irreversible(v) = v
- mixed_competitive_and_noncompetitive_inhibition(v, volume, substrate, Km, compet_inhib, noncompet_inhib, Ki) = v * volume * substrate / ((Km + substrate + compet_inhib) * (1 + noncompet_inhib / Ki))
- mass_action__dif_compartments__explicit_volume___1(k, VolCompart, Substrate) = k * Substrate * VolCompart

Parameters
Injected = 3.073e+15; kNTBI_Fe1Tf = 1.08432e+09; kInDuo = 0.0689984; kInLiver = 2.97791; kInRBC = 1.08448; kInRest = 6.16356; Km = 0.0159421; Ki = 1e-09; kFe1Tf_Fe2Tf = 1.08432e+09; VDuoNTBI = 0.200242; VLiverNTBI = 0.0261148; VSpleenNTBI = 1.3422
VRestNTBI = 0.0109451; kDuoLoss = 0.0270113; vRBCSpleen = 0.0235286; kRestLoss = 0.0235332; kInBM = 15.7691; kBMSpleen = 0.061903; vDiet = 0.00377422; quantity_to_number_factor (quantity to number factor) = 6.02214e+23; Avogadro (Avogadro Constant) = 6.02214e+23

Events
- event_1: when time >= 35, set NTBI = Injected / (Avogadro * Plasma)